Mmp9: innate immunity interactions
Curated in InnateDB. Organism: Mus musculus.

Fos interacts with Mmp9 (physical association; Mmp9 dna). chromatin immunoprecipitation assay, macrophage, ascites, PMID 28105703
Neu1 interacts with Mmp9 (physical association). anti bait coimmunoprecipitation, macrophage, bone marrow, PMID 21873432
Tlr4 interacts with Mmp9 (physical association). anti bait coimmunoprecipitation, macrophage, bone marrow, PMID 21873432